# BUCKHOUT_FE-DEFICIENCY_STRONGLY_UP

Organism: Arabidopsis thaliana
Source: PlantGSEA

Up-regulated strongly by Fe deficiency (Table 3 PubmedID:19348669)

Genes (23):
- AT5G38820 (Transmembrane amino acid transporter family protein)
- AT5G05250 (uncharacterized protein)
- OPT3 (oligopeptide transporter)
- IRT2 (iron regulated transporter 2)
- IRT1 (iron-regulated transporter 1)
- FRO3 (ferric reduction oxidase 3)
- BHLH101 (basic helix-loop-helix (bHLH) DNA-binding superfamily protein)
- AT3G12900 (2-oxoglutarate (2OG) and Fe(II)-dependent oxygenase superfamily protein)
- MYB10 (myb domain protein 10)
- CGLD27 (DUF1230 family protein (DUF1230))
- CYP71B5 (cytochrome p450 71b5)
- AT1G47400 (uncharacterized protein)
- AT5G55620 (uncharacterized protein)
- AT3G07720 (Galactose oxidase/kelch repeat superfamily protein)
- AT3G61930 (uncharacterized protein)
- COPT2 (copper transporter 2)
- bHLH39 (basic helix-loop-helix (bHLH) DNA-binding superfamily protein)
- MTPA2 (metal tolerance protein A2)
- GRF11 (general regulatory factor 11)
- AT3G58060 (Cation efflux family protein)
- ORG1 (OBP3-responsive protein 1)
- MYB72 (myb domain protein 72)
- AT1G74770 (zinc ion binding protein)

Collection: Literature
